Ortholog: small nucleolar RNA SNORD32/33
KEGG ortholog K14881
Symbol: SNORD32_33, U32_33, SNR55

[Genes in model organisms]
- Homo sapiens (human): SNORD33, SNORD32A, SNORD32B
- Mus musculus (house mouse): Snord33, Snord32a
- Drosophila melanogaster (fruit fly): Dmel_CR34644, Dmel_CR34645, Dmel_CR34646
- Saccharomyces cerevisiae (budding yeast): SNR55
- Arabidopsis thaliana (thale cress): AT1G05247, AT1G06243, AT1G06273, AT1G16635
- Rattus norvegicus (rat): Snord33, Snord32b
